EC 4.2.1.51, prephenate dehydratase (SABIO-RK enzyme)
Other names: prephenate hydro-lyase (decarboxylating; phenylpyruvate-forming); prephenate hydro-lyase (decarboxylating)
Class: Lyases > Carbon-oxygen lyases > Hydro-lyases

Reactions measured:
- L-Arogenate <-> H2O + L-Phenylalanine + CO2
- Prephenate <-> H2O + CO2 + Phenylpyruvate